MNXR170520: reaction in the MetaNetX namespace

Reaction: reduced [NADPH--hemoprotein reductase] + O2 + 11-hydroxycucurbitadienol = oxidized [NADPH--hemoprotein reductase] + 11-oxocucurbitadienol + 2 H2O
Not balanced or not checked.

The same reaction in each source database:
- Rhea 55516: 11-hydroxycucurbitadienol + reduced [NADPH--hemoprotein reductase] + O2 = 11-oxocucurbitadienol + oxidized [NADPH--hemoprotein reductase] + 2 H2O + H(+)
